Disease: Atelosteogenesis type II
KEGG disease H00515
Category: Congenital malformation

Atelosteogenesis type II (AO2) is a neonatally lethal chondrodysplasia, characterized by severely shortened limbs, small chest, scoliosis, clubfoot, abducted thumbs and great toes, and cleft palate. AO2 is an autosomal recessive disorder caused by mutations in the DTDST gene.

## Genes
* DTDST (solute carrier family 26 member 2)

## Classification
* Human diseases in ICD-11 classification > 20 Developmental anomalies > Multiple developmental anomalies or syndromes > LD24  Syndromes with skeletal anomalies as a major feature

## Cross-references
* ICD-11: LD24.03
* MeSH: C535395
* OMIM: 256050

## References
* Karniski LP. Mutations in the diastrophic dysplasia sulfate transporter (DTDST) gene: correlation between sulfate transport activity and chondrodysplasia phenotype. Hum Mol Genet 10:1485-90 (2001) doi:10.1093/hmg/10.14.1485
* Hastbacka J et al. Atelosteogenesis type II is caused by mutations in the diastrophic dysplasia sulfate-transporter gene (DTDST): evidence for a phenotypic series involving three chondrodysplasias. Am J Hum Genet 58:255-62 (1996) PMID:8571951
